Curated chemical-gene interactions, Comparative Toxicogenomics Database
Organism: Mus musculus

The compound results in increased activity of protein:
- Pth (PMID 11564701)

Compound: Vitamin K (MeSH D014812)
